ZNF256 (Homo sapiens): relations recorded in Comparative Toxicogenomics Database
This database curates links between chemicals and genes. Its gene-to-gene pairs are inferred by rule, often only because both genes are linked to the same chemical, so the cited papers may not show a direct effect.

ZNF256 has its expression controlled by NOG [PMID 27188386].
ZNF256 has its state changed by SLC10A1 [PMID 27129696, 32209977].
ZNF256 is affected by N(alpha)-methyl-L-tryptophan [PMID 31054353]; Zinc deficiency [PMID 22171008]; acrolein [PMID 32699268]; aflatoxin B1 [PMID 27153756]; alpha-pinene [PMID 32699268]; atrazine [PMID 22378314]; benzo[a]pyrene [PMID 27901495]; butanal [PMID 26079696]; cadmium atom [PMID 24376830]; copper(II) oxide [PMID 22077320]; copper(II) sulfate [PMID 19549813]; dorsomorphin [PMID 27188386]; fluorescein 5-isothiocyanate; ozone [PMID 32699268]; phenylmercury acetate [PMID 26272509, 27188386]; propanal [PMID 26079696]; sodium arsenite [PMID 29301061]; temozolomide [PMID 31758290]; valproic acid [PMID 27188386]; volatile organic compound [PMID 32699268].